Ortholog: ESCRT-I complex subunit MVB12
KEGG ortholog K12186
Symbol: FAM125

## Pathways
- Endocytosis (map04144)

## Functional classification
- KEGG Orthology (KO) > Brite Hierarchies > Protein families: genetic information processing > Membrane trafficking
- Membrane trafficking > Endosome - Lysosome transport > Endosomal sorting complexes required for transport (ESCRT) > ESCRT-I complex

## Genes in model organisms
- Homo sapiens (human): MVB12B, MVB12A
- Mus musculus (house mouse): Mvb12b, Mvb12a
- Drosophila melanogaster (fruit fly): Mvb12
- Caenorhabditis elegans (nematode): mvb-12
- Rattus norvegicus (rat): Mvb12a, Mvb12b
- Danio rerio (zebrafish): mvb12bb, mvb12a, mvb12ba

## References
- Konishi H et al. CFBP is a novel tyrosine-phosphorylated protein that might function as a regulator of CIN85/CD2AP. J Biol Chem 281:28919-31 (2006) PMID:16895919
